Target: PKIB
Organism: Homo sapiens
Identifier: Q9C010
Protein name: cAMP-dependent protein kinase inhibitor beta

Regulation collected from pathway and interaction resources:
1. PRKACB (cAMP-dependent protein kinase catalytic subunit beta) acts on PKIB [HPRD, PhosphoPoint; PMID 7684369]
2. ESR1 (Estrogen receptor) induces transcription of PKIB [ExTRI, HTRIdb, NTNU.Curated, PAZAR, ReMap, DoRothEA confidence B; PMID 21180879, 18414489]
3. AR (Androgen receptor) regulates transcription of PKIB [HTRIdb; PMID 20610535]

Intercellular roles and location: intracellular